2-O-(beta-D-mannosyl-(1->2)-beta-D-mannosyl)-bis(myo-inositol) 1,3'-phosphate (cpd38316) in ModelSEED biochemistry

formula C24H42O24P, charge -1; SMILES O=P([O-])(O[C@@H]1[C@H](O)[C@H](O)[C@@H](O)[C@H](O)[C@H]1O)O[C@@H]1[C@@H](O)[C@H](O)[C@@H](O)[C@H](O)[C@@H]1O[C@H]1O[C@H](CO)[C@@H](O)[C@H](O)[C@@H]1O[C@H]1O[C@H](CO)[C@@H](O)[C@H](O)[C@@H]1O; InChIKey PMUCECFZOHGHSS-PHIWOPILSA-M

MetaCyc CPD-21544; ChEBI 142887

Formed in:
- 2 GDP-mannose + DIP <=> 2 GDP + 2 H+ + 2-O-(beta-D-mannosyl-(1->2)-beta-D-mannosyl)-bis(myo-inositol) 1,3'-phosphate (rxn54606)
- GDP-mannose + 2-O-(beta-D-mannosyl)-bis(myo-inositol) 1,3'-phosphate <=> GDP + H+ + 2-O-(beta-D-mannosyl-(1->2)-beta-D-mannosyl)-bis(myo-inositol) 1,3'-phosphate (rxn54608)